SULT1A4 (Homo sapiens): relations recorded in KEGG
These relations were computed from reaction records, so a cited paper may support only one of the underlying steps.

SULT1A4 catalyses a step that follows the step catalysed by GAL3ST1.
SULT1A4 catalyses a step that precedes the step catalysed by GAL3ST1.